Reaction: NADP+ + Hexadecanoyl-[acp] <-> H+ + NADPH + trans-Hexadec-2-enoyl-[acp] (SABIO-RK)